Relations of Homo sapiens CHKB in Comparative Toxicogenomics Database, through Pathway Commons
Gene-to-gene relations here were derived automatically, often by joining two papers through a shared chemical. They need not mean that one gene acts on the other.

CHKB has its expression controlled by INS [PMID 28628672].
CHKB is affected by (+)-catechin [PMID 24763279]; 3-isobutyl-1-methyl-7H-xanthine [PMID 28628672]; FR900359 [PMID 37730182]; N(alpha)-methyl-L-tryptophan [PMID 31054353]; acrylamide [PMID 32763439]; aflatoxin B1 [PMID 27153756]; all-trans-retinoic acid [PMID 33167477]; atrazine [PMID 22378314]; bisphenol F [PMID 28628672]; butanal [PMID 26079696]; carbamazepine [PMID 24752500]; dexamethasone [PMID 28628672]; diclofenac [PMID 24752500]; indometacin [PMID 28628672]; mercury dichloride [PMID 24118919]; methylmercury chloride [PMID 24118919]; valproic acid [PMID 23179753, 29154799].